The quorum sensing regulatory pathway in Vibrio coralliilyticus
Quorum sensing regulates virulence factors in the coral pathogen Vibrio coralliilyticus. Victoria N. Lydick, et al. Appl Environ Microbiol. 2025 Feb;91(2). PMC11837519, F1

Model of the quorum sensing regulatory pathway in Vibrio coralliilyticus. The putative QS system of Vcor and proteins predicted to function in the QS circuit are shown. Bright-colored proteins represent experimentally confirmed pathways either in this manuscript or previously published research. Gray-colored proteins and pathways that have yet to be investigated in Vcor, or their activity was not confirmed in this project. The predicted histidine kinase binding proteins (LuxPQ, CqsS, LuxN, CqsR, and HqsK) are encoded by Vcor and function as phosphatases at high cell density (HCD) and kinases at low cell density (LCD); these proteins transfer phosphate to and from two core QS regulatory proteins LuxU and the final phosphate relay protein, LuxO. At HCD, dephosphorylated LuxO inactivates the transcription of the three Vcor Qrr sRNAs, and the protein levels of the VcpR master transcriptional regulator increase to regulate its own feedback loop and group behaviors (e.g., type VI secretion system [T6SS], protease and toxin secretion). At LCD, transcribed Qrr sRNAs block the production of VcpR and activate the translation of the transcriptional regulator AphA, leading to the regulation of LCD behaviors (e.g., biofilm formation). This model labels the periplasm (PP), inner membrane (IM), and cytoplasm (CP) along the membrane. Image created on BioRender.com

Candidate Homo sapiens genes, from OCR of the figure and alias matching: IGKV2D-19, IGKV3D-20, CP, XS, TDH, SDSL, ERVK-8, ERVK-10, ERVK-9, ERVK-21, ERVK-18, ERVK-25, ERVK-24, ERVK-19
